Drug: Etuvetidigene autotemcel (USAN/INN)
KEGG drug D13348
Also called: Waskyra (TN)

## Properties
- Type: Cellular therapy product

## Efficacy
- Hereditary disorder therapeutic agent

## Diseases
- Wiskott-Aldrich syndrome

## Targets
- WAS

## Products
- WASKYRA (Fondazione Telethon ETS)

## Classification
- New drug approvals in the USA [br08319.html] > Cellular and gene therapy products
- New drug approvals in the USA, Europe and Japan [br08328.html] > Approval dates by FDA, EMA and PMDA

## Comment
- Treatment of Wiskott-Aldrich syndrome
- Product: D13348<US>

## Cross-references
- PubChem: 528799051
